6-Acetamido-3-aminohexanoate
KEGG compound C03846

Properties:
- Formula: C8H16N2O3
- Exact mass: 188.1161
- Mol weight: 188.2242

Reactions:
- 6-Acetamido-3-aminohexanoate + 2-Oxoglutarate <=> 6-Acetamido-3-oxohexanoate + L-Glutamate (R04028, EC 2.6.1.65)

Cross-references:
- PubChem: 6583
- ChEBI: 17125 2164
- NIKKAJI: J2.751.200C
